MNXR160143: O-antigen synthesis (Synechococcus elongatus 7942)

Reaction: 1000 O-antigen oligosaccharide (Synechococcus elongatus 7942) + 377.4 UDP + 2248.1 GDP = 2248.1 GDP-alpha-D-mannose + 277.5 UDP-alpha-D-galactose + 99.9 UDP-alpha-D-glucose
Not balanced or not checked.
Compounds:
- O-antigen oligosaccharide (Synechococcus elongatus 7942) (MNXM1093457; biggM:oanticy)
- UDP (MNXM1102128; chebi:58223), C9H11N2O12P2, charge -3, SMILES O=C1C=CN([C@@H]2O[C@H](COP(=O)([O-])OP(=O)([O-])[O-])[C@@H](O)[C@H]2O)C(=O)N1
- GDP (MNXM1103285; chebi:58189), C10H12N5O11P2, charge -3, SMILES NC1=NC2=C(N=CN2[C@@H]2O[C@H](COP(=O)([O-])OP(=O)([O-])[O-])[C@@H](O)[C@H]2O)C(=O)N1
- GDP-alpha-D-mannose (MNXM1104188; chebi:57527), C16H23N5O16P2, charge -2, SMILES NC1=NC2=C(N=CN2[C@@H]2O[C@H](COP(=O)([O-])OP(=O)([O-])O[C@H]3O[C@H](CO)[C@@H](O)[C@H](O)[C@@H]3O)[C@@H](O)[C@H]2O)C(=O)N1
- UDP-alpha-D-galactose (MNXM1104754; chebi:66914), C15H22N2O17P2, charge -2, SMILES O=C1C=CN([C@@H]2O[C@H](COP(=O)([O-])OP(=O)([O-])O[C@H]3O[C@H](CO)[C@H](O)[C@H](O)[C@H]3O)[C@@H](O)[C@H]2O)C(=O)N1
- UDP-alpha-D-glucose (MNXM1364019; chebi:58885), C15H22N2O17P2, charge -2, SMILES O=C1C=CN([C@@H]2O[C@H](COP(=O)([O-])OP(=O)([O-])O[C@H]3O[C@H](CO)[C@@H](O)[C@H](O)[C@H]3O)[C@@H](O)[C@H]2O)C(=O)N1

The same reaction in each source database:
- BiGG OANTS (O-antigen synthesis (Synechococcus elongatus 7942)): 2.2481 GDP C10H12N5O11P2 + 2.6255 H+ + 0.3774 UDP C9H11N2O12P2 + O-antigen oligosaccharide (Synechococcus elongatus 7942) = 2.2481 GDP-D-mannose + 0.0999 UDPglucose + 0.2775 UDPgalactose
